Type: protein
Organism: Homo sapiens

Targets:
[this protein] up-regulates AKT (protein family) by binding. PMID 10983986
[this protein] up-regulates AKT1 by binding. PMID 10983986
[this protein] up-regulates AKT2 by binding. PMID 10983986
[this protein] up-regulates AKT3 by binding. PMID 10983986

Regulator: TCL1A
Identifier: P56279
Protein name: T-cell leukemia/lymphoma protein 1A